Organism: Homo sapiens

Ligands in cell-cell communication lists:
- NPPA (Natriuretic peptides A): listed by NicheNet v1; predicted

Receptor: CORIN
Protein name: Atrial natriuretic peptide-converting enzyme